Organism: Homo sapiens

Regulation collected from pathway and interaction resources:
AR (Androgen receptor) regulates transcription of [this gene product] [HTRIdb; PMID 20610535]

Intercellular roles and location: intracellular

Target: ANXA8L1
Identifier: Q5VT79
Protein name: Annexin A8-like protein 1